Hypoxic and oxygen homeostasis regulation of HIF-1-alpha

Organism: Homo sapiens
Source: NCI-Nature Pathway Interaction Database hif1apathway

Steps (the source gives no order; links and order are inferred where one step's product is used by another):

Step 1.
HIF1A => HIF1A {hydroxylated proline at 402, hydroxylated proline at 564}
Location: cytoplasm
Enzyme or catalyst: PHD1-3/OS9
Activated by: the process oxygen homeostasis
Where:
  PHD1-3/OS9 = complex of OS9, PHD1-3
  PHD1-3 = any of PHD1 (EGLN2), PHD3 (EGLN3), PHD2 (EGLN1)
PMID: 11595184, 11598268, 15721254
Followed by: step 2

Step 2.
HIF1A {hydroxylated proline at 402, hydroxylated proline at 564} => HIF1A {hydroxylated proline at 402, N-acetylated L-lysine at 532, hydroxylated proline at 564}
Location: cytoplasm
Enzyme or catalyst: ARD1 (NAA10)
PMID: 12464182
Followed by: step 3

Step 3. Complex assembly
HIF1A {hydroxylated proline at 402, N-acetylated L-lysine at 532, hydroxylated proline at 564} [cytoplasm] + VHL/Elongin B/Elongin C/RBX1/CUL2 {active} => VHL/Elongin B/Elongin C/RBX1/CUL2/HIF1A
Where:
  VHL/Elongin B/Elongin C/RBX1/CUL2 {active} = complex of CUL2, RBX1, TCEB2 (ELOB), VHL, TCEB1 (ELOC)
  VHL/Elongin B/Elongin C/RBX1/CUL2/HIF1A = complex of RBX1 {active}, VHL {active}, TCEB1 (ELOC) {active}, CUL2 {active}, HIF1A {inactive, ubiquitination, hydroxylated proline at 402, N-acetylated L-lysine at 532, hydroxylated proline at 564}, TCEB2 (ELOB) {active}
PMID: 12464182, 10973499, 11598268, 11292862, 10353251, 10878807, 11595184, 11292861

Step 4. Transport
HIF1A [cytoplasm] => HIF1A [nucleus]
Activated by: the process response to hypoxia
PMID: 9822602
Followed by: step 5, step 7, step 9

Step 5. Complex assembly
JAB1 (COPS5) [nucleus] + HIF1A [nucleus] + p53 (TP53) => HIF1A/JAB1 {active} [nucleus] + HIF1A/p53 [nucleus]
Where:
  HIF1A/JAB1 {active} = complex of HIF1A, JAB1 (COPS5)
  HIF1A/p53 = complex of p53 (TP53) {active}, HIF1A
PMID: 9537326, 11707426
Followed by: step 6

Step 6. Complex assembly
Inputs: HIF1A/JAB1 {active}
Location: nucleus

Step 7. Complex assembly
IPAS (HIF3A) + ARNT [nucleus] + HIF1A [nucleus] => HIF1A/ARNT [nucleus] + ARNT/IPAS {inactive} [nucleus]
Where:
  HIF1A/ARNT = complex of HIF1A, ARNT
  ARNT/IPAS {inactive} = complex of IPAS (HIF3A), ARNT
PMID: 7539918, 16182248, 14764593, 8663540, 8816435
Followed by: step 8

Step 8. Complex assembly
Inputs: HIF1A/ARNT
Location: nucleus

Step 9. Complex assembly
HIF1A [nucleus] + p14ARF (CDKN2A) => HIF1A/p14ARF {inactive} [nucleolus]
Where:
  HIF1A/p14ARF {inactive} = complex of p14ARF (CDKN2A), HIF1A
PMID: 11382768

Step 10.
HIF1A {O-phospho-L-threonine at 796} + HIF1A => HIF1A {O-phospho-L-threonine at 796} + HIF1A {inactive, hydroxylated residue [residue=N] at 803}
Location: cytoplasm
Enzyme or catalyst: FIH (dimer)
Activated by: the process oxygen homeostasis
Where:
  FIH (dimer) = complex of 2 FIH (HIF1AN)
PMID: 11641274, 12080085, 12042299, 17382325, 11823643

Step 11. Complex assembly
HIF1A [cytoplasm] + HSP90 (HSP90AA1) + RACK1/Elongin B/Elongin C {active} => HIF1A/Hsp90 {active} + HIF1A/RACK1/Elongin B/Elongin C
Where:
  RACK1/Elongin B/Elongin C {active} = complex of TCEB2 (ELOB), 2 RACK1, TCEB1 (ELOC)
  HIF1A/Hsp90 {active} = complex of HSP90 (HSP90AA1), HIF1A
  HIF1A/RACK1/Elongin B/Elongin C = complex of TCEB1 (ELOC) {active}, 2 RACK1 {active}, HIF1A {inactive, ubiquitination}, TCEB2 (ELOB) {active}
PMID: 17244529, 12052835, 8816435

Members (19): ARNT, CDKN2A, COPS5, CUL2, EGLN1, EGLN2, EGLN3, ELOB, ELOC, HIF1A, HIF1AN, HIF3A, HSP90AA1, NAA10, OS9, RACK1, RBX1, TP53, VHL